(25S)-26-hydroxycholesterol (cpd34203) in ModelSEED biochemistry

formula C27H46O2, charge 0, mass 402.659; SMILES C[C@H](CO)CCC[C@@H](C)[C@H]1CC[C@H]2[C@@H]3CC=C4C[C@@H](O)CC[C@]4(C)[C@H]3CC[C@]12C; InChIKey FYHRJWMENCALJY-VICXTREFSA-N

Synonyms: (25S)-cholest-5-ene-3beta,26-diol

MetaCyc CPD-19070

Formed in:
- O2 + 2 H+ + Cholesterol + 2 Reduced-ferredoxins <=> H2O + 2 Oxidized-ferredoxins + (25S)-26-hydroxycholesterol (rxn44364)
Consumed in:
- O2 + 2 H+ + 2 Reduced-ferredoxins + (25S)-26-hydroxycholesterol <=> 2 H2O + 2 Oxidized-ferredoxins + (25S)-26-oxocholesterol (rxn41141)